Caption: A Model for the Differential Regulation of Signal Pathway Genes and Defensive Genes in Leaves of Tomato Plants in Response to Wounding and Systemin.In this model, JA activates the signal pathway genes (early genes) in the vascular bundles, whereas H2O2, produced by cell wall–derived oligogalacturonides released by PG is a second messenger that activates defense genes (late genes) in mesophyll cells. DPI, diphenyl iodinium chloride; PG, polygalacturonase; PIs, proteinase inhibitors; PM, plasma membrane; PPO, polyphenol oxidase; R, receptor.
Paper: Hydrogen Peroxide Acts as a Second Messenger for the Induction of Defense Genes in Tomato Plants in Response to Wounding, Systemin, and Methyl Jasmonate. Martha L. Orozco-Cárdenas, et al. Plant Cell. 2001 Jan;13(1):179-192. PMC102208, F1
Pathway figure: Hydrogen Peroxide Acts as a Second Messenger for the Induction of Defense Genes in Tomato Plants in Response to Wounding, Systemin, and Methyl Jasmonate
